# O-antigen ligase (rfaL, b3622, UniProt P27243)

Organism: Escherichia coli K-12 MG1655
EC: 2.4.99.26
Location: Cell inner membrane; Multi-pass membrane protein
General function: Cell wall/membrane/envelope biogenesis
Specific function: Adds the O-antigen on the glucose group of LPS

## Pathways
Lipopolysaccharide biosynthesis (ec00540)

## Reactions
Lipid A-core + colanic acid => MLPS
core oligosaccharide lipid A + (enterobacterial common antigen)x4 undecaprenyl-diphosphate => (enterobacterial common antigen)x4 core oligosaccharide lipid A + Hydrogen ion + Undecaprenyl diphosphate
core oligosaccharide lipid A + (O16 antigen)x4 undecaprenyl diphosphate => Hydrogen ion + (O16 antigen)x4 core oligosaccharide lipid A + Undecaprenyl diphosphate

## Metabolites
Hydrogen ion; Lipid A-core; Undecaprenyl diphosphate

## References
PMID 9278503, PMID 15919996, PMID 16738553, PMID 1624462, PMID 8041620